Receptor: SLC14A2
Organism: Homo sapiens
Protein name: Urea transporter 2

Ligands in cell-cell communication lists:
1. Urea: listed by MEBOCOST; metabolite transporter